Sugar signaling in regulating plant fatty acid and TAG biosynthesis
The Role of Sugar Signaling in Regulating Plant Fatty Acid Synthesis. Zhiyang Zhai, et al. Front Plant Sci. 2021;12:643843. PMC8020596, F1

Sugar signaling in regulating plant fatty acid and TAG biosynthesis. High levels of cellular sugars (carbon) are associated with the accumulation of trehalose 6-phosphate (T6P), which binds to KIN10 (shown as small molecule superimposed on KIN10), the catalytic subunit of SnRK1, weakening its affinity for GRIK. This results in decreased phosphorylation of the KIN10 activation loop, thereby reducing the proportion of activated KIN10. Under low KIN10 activity, WRI1 is more stable and activates the transcription of genes involved in glycolysis and fatty acid (FA) synthesis such as BCCP, KAS (3-ketoacyl-acyl carrier protein synthase), and PKP1β (plastidial pyruvate kinase 1 beta), promoting FA biosynthesis. DGAT1 is also more active and catalyzes the conversion of diacylglycerol and fatty acyl CoA to triacylglycerol (TAG). Conversely, when the cellular sugar levels are low, levels of T6P decrease, and GRIK binds tightly to KIN10, phosphorylating its activation loop and increasing SnRK1 activity. Activated KIN10 phosphorylates WRI1 and causes its degradation via the ubiquitin-proteasomal pathway (UPP) to amino acids (AA), thereby reducing FA synthesis. Activated KIN10 also phosphorylates DGAT1, inhibiting its enzyme activity, reducing TAG synthesis. High levels of cellular sugars are also associated with the accumulation of TCA cycle intermediates including 2-OG, which binds to PII protein (shown as small molecule superimposed on PII), disrupting its interaction with BCCP. This blocks the ability of PII to inhibit ACCase activity, thereby promoting FA biosynthesis. Conversely, when the cellular carbon level is low, the level of 2-OG decreases, and PII binds tightly to BCCP inhibiting ACCase activity and consequently FA biosynthesis.
